Organism: Homo sapiens
Source: ICELLNET, subfamily

Members (4):
CX3CL1, CX3CR1, CXADR, JAML

Category: CX3C